MNXR188056: intermediate cleaving peptidase 55

Reaction: Peptides-holder + a fully-processed mitochondrial protein = MPP-processed-mitochonrial-proteins + H2O
Not balanced or not checked.
EC numbers: 3.4.11.26 (intermediate cleaving peptidase 55)

The same reaction in each source database:
- ModelSEED rxn48539: H2O + MPP-processed-mitochonrial-proteins = Processed-Mitochondrial-Proteins + Peptides-holder
